MNXR114758: (2S)-2-amino-4-deoxychorismate pyruvate-hydrolase

Reaction: (2S)-2-amino-4-deoxychorismate + H2O = pyruvate + (5S,6S)-6-amino-5-hydroxycyclohexa-1,3-diene-1-carboxyate
Mass and charge balanced.
Compounds:
- (2S)-2-amino-4-deoxychorismate (MNXM2042; chebi:58792), C10H10NO5, charge -1, SMILES C=C(O[C@H]1C=CC=C(C(=O)[O-])[C@@H]1[NH3+])C(=O)[O-]
- H2O (WATER; mnx:WATER), H2O, charge 0, SMILES [H]O[H]
- pyruvate (MNXM23; chebi:15361), C3H3O3, charge -1, SMILES CC(=O)C(=O)[O-]
- (5S,6S)-6-amino-5-hydroxycyclohexa-1,3-diene-1-carboxyate (MNXM3745; chebi:60849), C7H9NO3, charge 0, SMILES [NH3+][C@H]1C(C(=O)[O-])=CC=C[C@@H]1O
EC numbers: 3.3.2.15 (trans-2,3-dihydro-3-hydroxyanthranilic acid synthase)

The same reaction in each source database:
- KEGG R11463 ((2S)-2-amino-4-deoxychorismate pyruvate-hydrolase): 2-Amino-2-deoxyisochorismate + H2O <=> (5S,6S)-6-Amino-5-hydroxycyclohexa-1,3-diene-1-carboxylate + Pyruvate
- MetaCyc RXN-9030: (2S)-2-amino-4-deoxy-chorismate + H2O => (5S,6S)-6-amino-5-hydroxycyclohexa-1,3-diene-1-carboxylate + pyruvate
- Rhea 49456: (2S)-2-amino-4-deoxychorismate + H2O = (5S,6S)-6-amino-5-hydroxycyclohexa-1,3-diene-1-carboxyate + pyruvate
- ModelSEED rxn13823 (RXN-9030.c): H2O + 2-amino-2-deoxyisochorismic acid = Pyruvate + trans-2,3-dihydro-3-hydroxyanthranilic acid
